One subsystem of iCstr1197FB23 (BioModels MODEL2304270003), a genome-scale metabolic model of Corynebacterium striatum: 20 reactions and 25 genes.

reaction | equation | compartment | EC | gene rule | PMID
Acetyl-CoA C-acetyltransferase | 2 Acetyl-CoA <-> Acetoacetyl-CoA + CoA | default | 2.3.1.9 | I6J27_13075 or I6J27_03700 | -
3-hydroxyacyl-CoA dehydrogenase (acetoacetyl-CoA) | Acetoacetyl-CoA + H+ + NADH <-> (S)-3-Hydroxybutanoyl-CoA + NAD+ | default | 1.1.1.35 | I6J27_03690 | -
3-hydroxyacyl-CoA dehydratase (3-hydroxybutanoyl-CoA) | (S)-3-Hydroxybutanoyl-CoA <-> Crotonoyl-CoA + H2O | default | 4.2.1.150, 4.2.1.17, 4.2.1.55 | I6J27_03695 or I6J27_03705 | -
3-hydroxyacyl-CoA dehydrogenase (acetoacetyl-CoA) | (S)-3-Hydroxybutanoyl-CoA + NAD+ -> Acetoacetyl-CoA + H+ + NADH | default | 1.1.1.35 | I6J27_03690 | -
Acetyl-CoA carboxylase | Acetyl-CoA + ATP + Bicarbonate -> ADP + H+ + Malonyl CoA + Phosphate | default | 6.4.1.2 | I6J27_13050 or I6J27_13290 | -
Acetate kinase | Acetate + ATP <-> Acetyl phosphate + ADP | default | 2.7.2.1, 2.7.2.15 | I6J27_04720 | -
Phosphotransacetylase | Acetyl-CoA + Phosphate <-> Acetyl phosphate + CoA | default | 2.3.1.8 | I6J27_04715 | -
Formate-tetrahydrofolate ligase | ATP + Formate + 5,6,7,8-Tetrahydrofolate -> 10-Formyltetrahydrofolate + ADP + Phosphate | default | 6.3.4.3 | I6J27_09580 | -
Methenyltetrahydrofolate cyclohydrolase | H2O + 5,10-Methenyltetrahydrofolate <-> 10-Formyltetrahydrofolate + H+ | default | 1.5.1.15, 3.5.4.9 | I6J27_09580 or I6J27_13590 | -
Fumarase | Fumarate + H2O <-> L-Malate | default | 4.2.1.2 | I6J27_11345 | -
Malate dehydrogenase | L-Malate + NAD+ <-> H+ + NADH + Oxaloacetate | default | 1.1.1.299, 1.1.1.37 | I6J27_06200 or I6J27_06525 | -
Isocitrate dehydrogenase (NADP) | Isocitrate + NADP+ <-> 2-Oxoglutarate + CO2 + NADPH | default | 1.1.1.42 | I6J27_13485 or I6J27_13450 | -
Methylenetetrahydrofolate dehydrogenase (NADP) | 5,10-Methylenetetrahydrofolate + NADP+ <-> 5,10-Methenyltetrahydrofolate + NADPH | default | 1.5.1.5 | I6J27_13590 | -
5,10-methylenetetrahydrofolate reductase (NADH) | H+ + 5,10-Methylenetetrahydrofolate + NADH -> 5-Methyltetrahydrofolate + NAD+ | default | 1.5.1.20 | I6J27_03140 | -
Pyruvate carboxylase | ATP + Bicarbonate + Pyruvate -> ADP + H+ + Oxaloacetate + Phosphate | default | 6.4.1.1 | I6J27_13300 | -
Propanoyl-CoA:NADP+ 2-oxidoreductase | NADP+ + Propanoyl-CoA <-> H+ + NADPH + Propenoyl-CoA | default | 1.3.1.-, 1.3.1.84 | I6J27_03760 | -
Phosphoenolpyruvate carboxylase | CO2 + H2O + Phosphoenolpyruvate -> H+ + Oxaloacetate + Phosphate | default | 4.1.1.31 | I6J27_13510 | -
Propionyl-CoA carboxylase | ATP + Bicarbonate + Propanoyl-CoA -> ADP + H+ + (S)-Methylmalonyl-CoA + Phosphate | default | 6.4.1.3 | I6J27_13245 and I6J27_13290 | -
Succinyl-CoA synthetase (ADP-forming) | ATP + CoA + Succinate <-> ADP + Phosphate + Succinyl-CoA | default | 6.2.1.5 | I6J27_05325 or (I6J27_03195 and I6J27_03200) | -
Succinyl-coA reductase (NADPH) | H+ + NADPH + Succinyl-CoA <-> CoA + NADP+ + Succinic semialdehyde | default | 1.2.1.76 | I6J27_03485 | -

Genes: I6J27_13075, I6J27_03700, I6J27_13050, I6J27_13290, I6J27_04720, I6J27_03695, I6J27_03705, I6J27_09580, I6J27_11345, I6J27_03690, I6J27_13485, I6J27_13450, I6J27_06200, I6J27_06525, I6J27_13590, I6J27_03140, I6J27_13300, I6J27_03760, I6J27_13510, I6J27_13245, I6J27_04715, I6J27_03485, I6J27_05325, I6J27_03195, I6J27_03200

Subsystem: Carbon fixation pathways in prokaryotes